# SPAC3F10.12c regulon

Organism: Schizosaccharomyces pombe
Source: Gene Ontology annotations (PomBase)

Targets (27):
- SPOM_SPAC24B11.14 (SPAC24B11.14), uncharacterized protein: target of RNA polymerase II cis-regulatory region sequence-specific DNA binding, high-throughput direct assay, PMID 40015273
- tif5 (SPAC2F7.05c), translation initiation factor Tif5: target of RNA polymerase II cis-regulatory region sequence-specific DNA binding, high-throughput direct assay, PMID 40015273
- fas1 (SPAC926.09c), fatty acid synthase beta subunit Fas1: target of RNA polymerase II cis-regulatory region sequence-specific DNA binding, high-throughput direct assay, PMID 40015273
- wis4 (SPAC9G1.02), MAP kinase kinase kinase Wis4: target of RNA polymerase II cis-regulatory region sequence-specific DNA binding, high-throughput direct assay, PMID 40015273
- SPOM_SPAC9G1.14 (SPAC9G1.14), uncharacterized protein: target of RNA polymerase II cis-regulatory region sequence-specific DNA binding, high-throughput direct assay, PMID 40015273
- ogm2 (SPAPB1E7.09), protein O-mannosyltransferase Ogm2: target of RNA polymerase II cis-regulatory region sequence-specific DNA binding, high-throughput direct assay, PMID 40015273
- rpc17 (SPAPB1E7.10), DNA-directed RNA polymerase III subunit Rpc17: target of RNA polymerase II cis-regulatory region sequence-specific DNA binding, high-throughput direct assay, PMID 40015273
- mpa1 (SPAPB1E7.11c), protein Mpa1: target of RNA polymerase II cis-regulatory region sequence-specific DNA binding, high-throughput direct assay, PMID 40015273
- pgi1 (SPBC1604.05), glucose-6-phosphate isomerase: target of RNA polymerase II cis-regulatory region sequence-specific DNA binding, high-throughput direct assay, PMID 40015273
- naa35 (SPBC1861.03), NatC N-acetyltransferase complex subunit Mak10: target of RNA polymerase II cis-regulatory region sequence-specific DNA binding, high-throughput direct assay, PMID 40015273
- SPOM_SPBC21B10.08C (SPBC21B10.08c), uncharacterized protein: target of RNA polymerase II cis-regulatory region sequence-specific DNA binding, high-throughput direct assay, PMID 40015273
- hmt2 (SPBC2G5.06c), sulfide-quinone oxidoreductase: target of RNA polymerase II cis-regulatory region sequence-specific DNA binding, high-throughput direct assay, PMID 40015273
- sec61 (SPBC354.02c), translocon alpha subunit Sec61: target of RNA polymerase II cis-regulatory region sequence-specific DNA binding, high-throughput direct assay, PMID 40015273
- bdf1 (SPCC1450.02), Swr1 complex bromodomain subunit Bdf1: target of RNA polymerase II cis-regulatory region sequence-specific DNA binding, high-throughput direct assay, PMID 40015273
- utp502 (SPCC1450.03), ribonucleoprotein complex protein Utp502: target of RNA polymerase II cis-regulatory region sequence-specific DNA binding, high-throughput direct assay, PMID 40015273
- tef5 (SPCC1450.04), translation elongation factor 1 subunit beta: target of RNA polymerase II cis-regulatory region sequence-specific DNA binding, high-throughput direct assay, PMID 40015273
- atg20 (SPCC16A11.08), sorting nexin Atg20: target of RNA polymerase II cis-regulatory region sequence-specific DNA binding, high-throughput direct assay, PMID 40015273
- tim23 (SPCC16A11.09c), TIM23 translocase complex subunit Tim23: target of RNA polymerase II cis-regulatory region sequence-specific DNA binding, high-throughput direct assay, PMID 40015273
- oca8 (SPCC16A11.10c), cytochrome b5: target of RNA polymerase II cis-regulatory region sequence-specific DNA binding, high-throughput direct assay, PMID 40015273
- mrpl31 (SPCC16A11.11), mitochondrial 54S ribosomal protein mL60: target of RNA polymerase II cis-regulatory region sequence-specific DNA binding, high-throughput direct assay, PMID 40015273
- SPOM_SPNCRNA.1648 (SPNCRNA.1648), ncRNA: target of RNA polymerase II cis-regulatory region sequence-specific DNA binding, high-throughput direct assay, PMID 40015273
- SPOM_SPNCRNA.500 (SPNCRNA.500), ncRNA: target of RNA polymerase II cis-regulatory region sequence-specific DNA binding, high-throughput direct assay, PMID 40015273
- SPOM_SPNCRNA.624 (SPNCRNA.624), ncRNA: target of RNA polymerase II cis-regulatory region sequence-specific DNA binding, high-throughput direct assay, PMID 40015273
- prl66 (SPNCRNA.66), ncRNA: target of RNA polymerase II cis-regulatory region sequence-specific DNA binding, high-throughput direct assay, PMID 40015273
- SPOM_SPNCRNA.660 (SPNCRNA.660), ncRNA: target of RNA polymerase II cis-regulatory region sequence-specific DNA binding, high-throughput direct assay, PMID 40015273
- SPOM_SPNCRNA.901 (SPNCRNA.901), ncRNA: target of RNA polymerase II cis-regulatory region sequence-specific DNA binding, high-throughput direct assay, PMID 40015273
- snR91 (SPSNORNA.43), ncRNA: target of RNA polymerase II cis-regulatory region sequence-specific DNA binding, high-throughput direct assay, PMID 40015273

Regulator gene: transcription factor
